1-deoxy-D-xylulose-5-phosphate synthase (gene DXS, UniProt A6LFB9, HMDBP13154); also called 1-deoxyxylulose-5-phosphate synthase, DXP synthase, DXPS

Organism: Parabacteroides distasonis ATCC 8503
EC: 2.2.1.7
Specific function: Catalyzes the acyloin condensation reaction between C atoms 2 and 3 of pyruvate and glyceraldehyde 3-phosphate to yield 1-deoxy-D-xylulose-5-phosphate (DXP).
Domains: Transket_pyr (PF02779), Transketolase_C (PF02780), DXP_synthase_N (PF13292)

Pathways:
1-deoxy-D-xylulose 5-phosphate biosynthesis; Biosynthesis of secondary metabolites (map01110); Terpenoid backbone biosynthesis (map00900); Thiamine metabolism (map00730)

Gene Ontology:
Biological process: 1-deoxy-D-xylulose 5-phosphate biosynthetic process; thiamine biosynthetic process; terpenoid biosynthetic process
Molecular function: thiamine pyrophosphate binding; 1-deoxy-D-xylulose-5-phosphate synthase activity; magnesium ion binding

References:
PMID 17579514